Organism: Homo sapiens

Regulation collected from pathway and interaction resources:
Signalling regulators without a cited paper, each acts on [this gene product]: ATM [SPIKE]
YY1 (Transcriptional repressor protein YY1) induces transcription of [this gene product] [ExTRI, NTNU.Curated; PMID 12759432, 17287852]
GATA1 (Erythroid transcription factor) induces transcription of [this gene product] [ENCODE-proximal, SIGNOR; PMID 10037687]
Binding partners, no direction known: ABI1 [HPRD, Lit-BM-17, SPIKE; PMID 9593709, 17145710]; ANK1 [BioGRID, HINT; PMID 15929114, 2971657]; ENAH [DOMINO, HPRD; PMID 16336193]; EVL [DOMINO, HPRD; PMID 16336193]; SPTB [BioGRID, DIP, HINT, HPRD, IntAct, Lit-BM-17, SPIKE; PMID 1634521, 8226774, 12820899, 20197550, 33961781, 17145710]; SPTBN1 [Lit-BM-17, SPIKE; PMID 12820899, 17145710]; VASP [DOMINO, HPRD; PMID 16336193]

Intercellular roles and location: intracellular

Target: SPTA1
Identifier: P02549
Protein name: Spectrin alpha chain, erythrocytic 1